MNXR160231: Phosphatidate phosphatase(22:6(4Z,7Z,10Z,13Z,16Z,19Z)/18:3(6Z,9Z,12Z))

Reaction: 1,2-Diacyl-sn-glycerol(22:6(4Z,7Z,10Z,13Z,16Z,19Z)/18:3(6Z,9Z,12Z)) (MNXM1091583) + phosphate (MNXM9) = 1-4,7,10,13,16,19-docosahexaenoyl-2-6,9,12-octadecatrienoyl-sn-glycerol-3-phosphate (MNXM1093590) + H2O (WATER)
Not balanced or not checked.
Compounds:
- 1,2-Diacyl-sn-glycerol(22:6(4Z,7Z,10Z,13Z,16Z,19Z)/18:3(6Z,9Z,12Z)) (MNXM1091583; biggM:12dgr226n3183n6)
- phosphate (MNXM9; chebi:43474), HO4P, charge -2, SMILES [H]OP(=O)([O-])[O-]
- 1-4,7,10,13,16,19-docosahexaenoyl-2-6,9,12-octadecatrienoyl-sn-glycerol-3-phosphate (MNXM1093590; biggM:pa226n3183n6)
- H2O (WATER; mnx:WATER), H2O, charge 0, SMILES [H]O[H]

The same reaction in each source database:
- BiGG PAPA_DHA_GLNA_c (Phosphatidate phosphatase(22:6(4Z,7Z,10Z,13Z,16Z,19Z)/18:3(6Z,9Z,12Z))): Phosphate + 1,2-Diacyl-sn-glycerol(22:6(4Z,7Z,10Z,13Z,16Z,19Z)/18:3(6Z,9Z,12Z)) = H2O H2O + 1-4,7,10,13,16,19-docosahexaenoyl-2-6,9,12-octadecatrienoyl-sn-glycerol-3-phosphate
